ATP + Pyruvic acid + CO2 + H2O = ADP + Oxaloacetic acid + Orthophosphate ( Glycolysis and Gluconeogenesis )

Organism: Homo sapiens
Source: INOH (Pathway Commons 12) MI0035355

Steps:

(1) Ligation
Inputs: Orthophosphate + Oxaloacetic acid + ADP
Outputs: ATP + H2O + CO2 + Pyruvic acid
Reversible.
Takes place in: cell
Enzyme or catalyst: PC

Genes (1): PC